Members of one enzyme class:

- Transferred entry: 3.4.16.5 (carboxypeptidase C) and 3.4.16.6 (carboxypeptidase D)
- lysosomal Pro-Xaa carboxypeptidase. Cleavage of a -Pro-|-Xaa bond to release a C-terminal amino acid
- Transferred entry: 3.4.16.5 (carboxypeptidase C) and 3.4.16.6 (carboxypeptidase D)
- serine-type D-Ala-D-Ala carboxypeptidase. Preferential cleavage: (Ac)2-L-Lys-D-Ala-|-D-Ala. Also transpeptidation of peptidyl-alanyl moieties that are N-acyl substituents of D-alanine
- carboxypeptidase C. Release of a C-terminal amino acid with broad specificity
- carboxypeptidase D. Preferential release of a C-terminal arginine or lysine residue

These make up enzyme class EC 3.4.16.-: Hydrolases > Acting on peptide bonds (peptidases) > Serine-type carboxypeptidases.
